SynGO synapse annotation of Rpl9
GO-CAM causal activity model. Organism: Mus musculus.
Rationale: The supplemental table S1 contains proteins identified in the PSD preparation (Synaptic junctional protein preparation). For proteins coming from datasets derived from PSD (detergent-resistant synaptic junctions) preparations without defined selection / enrichment of the pre- or postsynaptic compartment we cannot assign these proteins to excitatory and/or inhibitory nor to the presynapse or / and postsynapse without further information.. Experimental description: Briefly adult mouse brains (2-16 months, 20 animals, 10 g wet weight) were homogenized ... p. 915
Gene products: Rpl9

Annotated activities:
1. activity of Rpl9 [PMID 16452087]
   occurs in: synapse (part of brain) [PMID 16452087]